Curated chemical-gene interactions, Comparative Toxicogenomics Database
Organism: Homo sapiens

The compound results in increased phosphorylation of protein:
- PRKAA1, PRKAA2 (PMID 23691032)

The compound results in decreased phosphorylation of protein:
- PPARA (PMID 23691032)

Interactions in context:
- the compound binds to and results in increased activity of ADIPOR1 protein (PMID 23691032)

Effects on cell and tissue processes:
- the compound results in increased negative regulation of cell population proliferation, in Colon, Cell Line, Tumor (PMID 20510325)

Compound: arctiin (MeSH C077992)
